MNXR181375: alcohol dehydrogenase [NAD(P)+]

Reaction: (2E)-geranial + NADPH = NADP(+) + (4S)-perillyl alcohol
Not balanced or not checked.
Compounds:
- (2E)-geranial (MNXM1368412; chebi:16980), C10H16O, charge 0, SMILES CC(C)=CCC/C(C)=C/C=O
- NADPH (MNXM738702; chebi:57783), C21H26N7O17P3, charge -4, SMILES NC(=O)C1=CN([C@@H]2O[C@H](COP(=O)([O-])OP(=O)([O-])OC[C@H]3O[C@@H](N4C=NC5=C4N=CN=C5N)[C@H](OP(=O)([O-])[O-])[C@@H]3O)[C@@H](O)[C@H]2O)C=CC1
- NADP(+) (MNXM5; chebi:58349), C21H25N7O17P3, charge -3, SMILES NC(=O)C1=CC=C[N+]([C@@H]2O[C@H](COP(=O)([O-])OP(=O)([O-])OC[C@H]3O[C@@H](N4C=NC5=C4N=CN=C5N)[C@H](OP(=O)([O-])[O-])[C@@H]3O)[C@@H](O)[C@H]2O)=C1
- (4S)-perillyl alcohol (MNXM731537; chebi:10782), C10H16O, charge 0, SMILES C=C(C)[C@@H]1CC=C(CO)CC1
EC numbers: 1.1.1.71 (alcohol dehydrogenase [NAD(P)(+)])

The same reaction in each source database:
- ModelSEED rxn36040 (alcohol dehydrogenase [NAD(P)+]; ALCOHOL-DEHYDROGENASE-NADP+-RXN.c.metaexp.CPD-261_GERANIAL_NADP_NADPH; alcohol dehydrogenase [NAD(P)]; alcohol:NAD(P)+ oxidoreductase; aldehyde reductase (NADPH/NADH); retinal reductase): NADP + H+ + Perillyl alcohol = NADPH + Geranial
